Kinetic measurements of one enzymatic reaction
Arabidopsis thaliana: L-galactonolactone dehydrogenase (EC 1.3.2.3), GLDH (Q9SU56). Source: l-Galactono-gamma-lactone dehydrogenase from Arabidopsis thaliana, a flavoprotein involved in vitamin C biosynthesis (PMID 18190525).
  - forward direction; rate law Michaelis-Menten; recombinant; pH 8.8, 25 °C; kcat/Km(L-Gulono-1,4-lactone) 310 M^-1 s^-1, kcat 4 ± 0.2 s^-1, concentration(L-Gulono-1,4-lactone) 0.0005 to 0.1 M, Km(L-Gulono-1,4-lactone) 0.0131 ± 0.0028 M, concentration(Ferricytochrome c) 5e-05 M

Reaction: 2 Ferricytochrome c + L-Gulono-1,4-lactone <-> 2 H+ + L-Ascorbate + 2 Ferrocytochrome c (SABIO-RK)